MNXR101915: Sodium proton antiporter (H:NA is 2)

Reaction: 2 PMF [side 1] + Na(+) [side 2] = 2 PMF [side 2] + Na(+) [side 1]
Mass and charge balanced. Transport between compartments.
Compounds:
- PMF (MNXM01; mnx:PMF), H, charge 1, SMILES [H+]
- Na(+) (MNXM27; chebi:29101), Na, charge 1, SMILES [Na+]

The same reaction in each source database:
- BiGG NAt3_2 (Sodium proton antiporter (H:NA is 2)): 2 H+ [cytosol] + Sodium [extracellular] = Sodium [cytosol] + 2 H+ [extracellular]
- BiGG NAt3_2pp (Sodium proton antiporter (H:NA is 2) (periplasm)): 2 H+ [cytosol] + Sodium [periplasm] = Sodium [cytosol] + 2 H+ [periplasm]
- MetaCyc TRANS-RXN-129 (electrogenic sodium:proton antiport): Na+ [inside] + 2 H+ [outside] <=> Na+ [outside] + 2 H+ [inside]
- Rhea 29251: Na(+)(in) + 2 H(+)(out) = Na(+)(out) + 2 H(+)(in)
- ModelSEED rxn08983 (Sodium/proton antiport; TRANS-RXN-129.ce; TRANS-RXN-129.cp; electrogenic sodium:proton antiport; sodium proton antiporter (H:NA is 2)): 2 H+ [outside] + Na+ [inside] = 2 H+ [inside] + Na+ [outside]
- ModelSEED rxn10178 (TRANS-RXN-129.ce; Sodium/proton antiport; electrogenic sodium:proton antiport; sodium proton antiporter (H:NA is 2)): 2 H+ [outside] + Na+ [inside] = 2 H+ [inside] + Na+ [outside]
